ferrodoxin (oxidized form 4:2) (cpd17016) in ModelSEED biochemistry

formula Fe8S8X, charge 0, mass 705.0

Formed in:
- NADP + H+ + ferrodoxin (reduced form 4:2) <=> NADPH + ferrodoxin (oxidized form 4:2) (rxn13705, EC 1.18.1.2)
Consumed in:
- 2 NADPH + 2 S-Adenosyl-L-methionine + CoproporphyrinogenIII + 2 ferrodoxin (oxidized form 4:2) <=> 2 NADP + 2 CO2 + 2 L-Methionine + 2 H+ + ProtoporphyrinogenIX + 2 5'-Deoxyadenosine + 2 ferrodoxin (reduced form 4:2) (rxn13682)